# histone acetyltransferase MYST4
KEGG ortholog K11306
Symbol: MYST4, KAT6B
EC: 2.3.1.48

Diseases
  Young-Simpson syndrome (H01793)
  Genitopatellar syndrome (H01794)
  Blepharophimosis-mental retardation syndrome (H01795)

Functional classification
  KEGG Orthology (KO) > Brite Hierarchies > Protein families: genetic information processing > Transcription factors
  KEGG Orthology (KO) > Brite Hierarchies > Protein families: genetic information processing > Chromosome and associated proteins
  Enzymes > 2. Transferases > 2.3  Acyltransferases > 2.3.1  Transferring groups other than aminoacyl groups > 2.3.1.48  histone acetyltransferase
  Transcription factors > Eukaryotic type > Zinc finger > Cys2HisCys zinc factors
  Chromosome and associated proteins > Eukaryotic type > Histone modification proteins > HATs (histone acetyltransferases)
  Chromosome and associated proteins > Eukaryotic type > Histone modification proteins > HAT complexes > MOZ/MORF complex

Genes in model organisms
  Homo sapiens (human): KAT6B
  Mus musculus (house mouse): Kat6b
  Drosophila melanogaster (fruit fly): enok
  Rattus norvegicus (rat): Kat6b
  Danio rerio (zebrafish): kat6b

Cross-references
  GO: 0004402

References
  Pelletier N et al. MOZ and MORF histone acetyltransferases interact with the Runt-domain transcription factor Runx2. Oncogene 21:2729-40 (2002) doi:10.1038/sj.onc.1205367
